MNXR152663: (3R)-3-Hydroxytetradecanoyl-[acyl-carrier-protein]:NADP+ oxidoreductase

Reaction: NADP(+) + (3R)-3-Hydroxytetradecanoyl-[acyl-carrier protein] = 3-oxotetradecanoyl-acp + NADPH
Not balanced or not checked.
Compounds:
- NADP(+) (MNXM5; chebi:58349), C21H25N7O17P3, charge -3, SMILES NC(=O)C1=CC=C[N+]([C@@H]2O[C@H](COP(=O)([O-])OP(=O)([O-])OC[C@H]3O[C@@H](N4C=NC5=C4N=CN=C5N)[C@H](OP(=O)([O-])[O-])[C@@H]3O)[C@@H](O)[C@H]2O)=C1
- (3R)-3-Hydroxytetradecanoyl-[acyl-carrier protein] (MNXM728567; keggC:C04688), C14H27O2S*, charge 0, SMILES [*]SC(=O)C[C@H](O)CCCCCCCCCCC
- 3-oxotetradecanoyl-acp (MNXM728615; seedM:cpd11491)
- NADPH (MNXM738702; chebi:57783), C21H26N7O17P3, charge -4, SMILES NC(=O)C1=CN([C@@H]2O[C@H](COP(=O)([O-])OP(=O)([O-])OC[C@H]3O[C@@H](N4C=NC5=C4N=CN=C5N)[C@H](OP(=O)([O-])[O-])[C@@H]3O)[C@@H](O)[C@H]2O)C=CC1
EC numbers: 1.1.1.100 (3-oxoacyl-[acyl-carrier-protein] reductase); 2.3.1.85 (fatty-acid synthase system); 2.3.1.86 (fatty-acyl-CoA synthase system)

The same reaction in each source database:
- ModelSEED rxn05342 ((3R)-3-Hydroxytetradecanoyl-[acyl-carrier-protein]:NADP+ oxidoreductase; (3R)-3-Hydroxytetradecanoyl-[acyl-carrier-protein]:NADP+; 3-oxo-meristoyl-[acyl-carrier protein] reductase; 3-oxoacyl-[acyl-carrier-protein] reductase (n-C14:0); 3oxoacyl-acp reductase (c14:0); R04566): NADP + HMA = NADPH + 3-oxotetradecanoyl-acp
- ModelSEED rxn31258 (3-oxo-meristoyl-[acyl-carrier protein] reductase; (3R)-3-Hydroxytetradecanoyl-[acyl-carrier-protein]:NADP+; (3R)-3-Hydroxytetradecanoyl-[acyl-carrier-protein]:NADP+ oxidoreductase; 3-oxoacyl-[acyl-carrier-protein] reductase (n-C14:0); 3oxoacyl-acp reductase (c14:0); RXN-9536.d): NADP + HMA = NADPH + 3-oxotetradecanoyl-acp
- ModelSEED rxn38491 (3-oxo-meristoyl-[acyl-carrier protein] reductase; (3R)-3-Hydroxytetradecanoyl-[acyl-carrier-protein]:NADP+; (3R)-3-Hydroxytetradecanoyl-[acyl-carrier-protein]:NADP+ oxidoreductase; 3-oxoacyl-[acyl-carrier-protein] reductase (n-C14:0); 3oxoacyl-acp reductase (c14:0); RXN-9536.m): NADP + HMA = NADPH + 3-oxotetradecanoyl-acp
- ModelSEED rxn38492 (3-oxo-meristoyl-[acyl-carrier protein] reductase; (3R)-3-Hydroxytetradecanoyl-[acyl-carrier-protein]:NADP+; (3R)-3-Hydroxytetradecanoyl-[acyl-carrier-protein]:NADP+ oxidoreductase; 3-oxoacyl-[acyl-carrier-protein] reductase (n-C14:0); 3oxoacyl-acp reductase (c14:0); RXN-9536.n): NADP + HMA = NADPH + 3-oxotetradecanoyl-acp
